hsa-miR-4776-5p
Homo sapiens, miRTarBase

Content: experimentally tested microRNA to target interactions; genes are those of the organism named

Weak evidence from HITS-CLIP, PMID 23313552 (1):
RREB1

Weak evidence from HITS-CLIP, PMID 23824327 (7):
- AGBL5 (AGBL carboxypeptidase 5)
- COL1A1 (collagen type I alpha 1 chain)
- PYCR3 (pyrroline-5-carboxylate reductase 3)
- SAMD12 (sterile alpha motif domain containing 12)
- SSTR3 (somatostatin receptor 3)
- TNRC6B (trinucleotide repeat containing adaptor 6B)
- ZNF284 (zinc finger protein 284)

Weak evidence from HITS-CLIP, PMID 27418678 (1):
- TTYH1 (tweety family member 1)

Weak evidence from PAR-CLIP, PMID 20371350 (2):
FADS6 RCC2

Weak evidence from PAR-CLIP, PMID 21572407 (1):
MAT2A

Weak evidence from PAR-CLIP, PMID 22012620 (4):
- ARGFX (arginine-fifty homeobox)
- PDZD8 (PDZ domain containing 8)
- RAB44 (RAB44, member RAS oncogene family)
- SLC1A4 (solute carrier family 1 member 4)

Weak evidence from PAR-CLIP, PMID 22100165 (1):
- OGT (O-linked N-acetylglucosamine (GlcNAc) transferase)

Weak evidence from PAR-CLIP, PMID 22291592 (1):
- WNT2B (Wnt family member 2B)

Weak evidence from PAR-CLIP, PMID 23446348 (5):
C2orf72, CREBRF, H3C1, SBNO1, SNTN

Weak evidence from PAR-CLIP, PMID 23592263 (8):
- BBX (BBX high mobility group box domain containing)
- CLCN5 (Cl-/H+ antiporter 5)
- FADS1 (fatty acid desaturase 1)
- GDE1 (glycerophosphodiester phosphodiesterase 1)
- KRT8 (keratin 8)
- RNF20 (ring finger protein 20)
- TMEM239 (transmembrane protein 239)
- ZNRF3 (zinc and ring finger 3)

Weak evidence from PAR-CLIP, PMID 26701625 (2):
BCL2L1, H2AC15

Weak evidence from PAR-CLIP, PMID 27292025 (1):
AGO2
